Possible Mus musculus genes, matched automatically to the figure's text: Gsk3b, Mp, Acc

Caption: Restoring the platelet miR-223 by calpeptin alleviates the neointimal hyperplasia in diabetes through miR-223/IGF-1R/AMPK signaling pathway. MiR-223 deficiency in diabetic platelet failed to suppress VSMC proliferation during vascular injury. The platelet-derived miR-223 suppressed VSMC proliferation via the regulation IGF-1R/AMPK signaling pathways. Interestingly, treating with a calpeptin restores the downregulated expression of miR-223 in diabetic platelets to suppress VSMC proliferation via targeting IGF-1R and plays a protective role in diabetic neointimal hyperplasia.
Paper: Restoring the Platelet miR-223 by Calpain Inhibition Alleviates the Neointimal Hyperplasia in Diabetes. Meiling Su, et al. Front Physiol. 2020;11:742. PMC7359912, F7
Pathway figure: Restoring the platelet miR-223 by calpeptin alleviates the neointimal hyperplasia in diabetes through miR-223/IGF-1R/AMPK signaling pathway
